D-alanine biosynthesis in Streptococcus suis (strain 98HAH33)

Class: Amino-acid biosynthesis

Sub-pathway: D-alanine from L-alanine
Step 1 of 1: Alanine racemase, gene alr (SSU98_1816), UniProt A4W3N5, EC 5.1.1.1
  L-alanine = D-alanine [RHEA:20249]
  Cofactors: pyridoxal 5'-phosphate
  Evidence for the pathway: by sequence model
